DDA1: pathway-derived functional interactions
Reactome functional interaction network. Organism: Homo sapiens.

DDA1 is acted on by [catalysis] COPS2, COPS3, COPS4, COPS5, COPS6, COPS7A, COPS7B, COPS8, GPS1.
DDA1 is functionally linked, without direction, to [same complex, shared input] CAND1, CCDC22, COMMD1, NEDD8, UBE2M.
DDA1 is functionally linked, without direction, to [same complex] CUL4A, CUL4B, DDB1, RBX1.